Pyruvate metabolism;CO2 fixation in Chlamydomonas reinhardtii
Subsystem of iRC1080, a genome-scale metabolic model of Chlamydomonas reinhardtii. It holds 1 reaction and 6 genes.

1. Pyruvate synthase (PYRShi), EC 1.2.7.11, 1.2.7.1
   CoA + 2 Oxidized ferredoxin + 3 H+ + Pyruvate => Acetyl-CoA + CO2 + 2 Reduced ferredoxin  (chloroplast)
   Genes: (CRv4_Au5_s11_g2553_t1 and CRv4_Au5_s16_g6229_t1) or (CRv4_Au5_s11_g2553_t1 and CRv4_Au5_s17_g7064_t1) or (CRv4_Au5_s11_g2553_t1 and CRv4_Au5_s3_g10824_t1) or (CRv4_Au5_s11_g2553_t1 and CRv4_Au5_s6_g13523_t1) or (CRv4_Au5_s11_g2553_t1 and CRv4_Au5_s7_g14133_t1)